Re-analysis of 14 selected genes using KEGG pathway enrichment
Identification of critical genes in gastric cancer to predict prognosis using bioinformatics analysis methods. Jing Liu, et al. Ann Transl Med. 2020 Jul;8(14):884. PMC7396774, F5

Re-analysis of 14 selected genes using KEGG pathway enrichment. The 114 highly expressed genes in gastric cancer tissues with poor prognosis were re-analyzed by KEGG pathway enrichment. Three genes (CCNB1, PLK1, and PTTG1) were significantly enriched in the cell cycle pathway. Plk1 means PLK1, PTTG means PTTG1, CycB means CCNB1. KEGG, Kyoto Encyclopedia of Genes and Genomes; CCNB1, G2/miotic-specific cyclin B1; PLK1, polo-like kinases 1; PTTG1, pituitary tumor-transforming gene-1.

Possible Homo sapiens genes, matched automatically to the figure's text: SMC3, E2F4, SMAD2, SMAD3, SMAD4, MDM2, SKP2, APC, BUB3, CDC20, PCNA, CDC25A, CDK6, CDK4, CDK2, CDK7, CDK1, CDH1, CDC6, CDC45, MYT1, E2F1, CDC7, DBF4, ORC2
